Organism: Homo sapiens
Location: Nucleus; Cytoplasm; Peripheral membrane protein; Endoplasmic reticulum membrane
General function: Involved in sequence-specific DNA binding transcription factor activity
Specific function: Receptor for both mineralocorticoids (MC) such as aldosterone and glucocorticoids (GC) such as corticosterone or cortisol. Binds to mineralocorticoid response elements (MRE) and transactivates target genes. The effect of MC is to increase ion and water transport and thus raise extracellular fluid volume and blood pressure and lower potassium levels
Domains: Hormone_recep (PF00104), zf-C4 (PF00105)

Associated metabolites:
Sodium; Cortexolone; Deoxycorticosterone; Aldosterone (PMID 17364595); Corticosterone; Cortisol; Nimodipine (PMID 18250364); Progesterone (PMID 8282004); Spironolactone (PMID 11791081, 14664717, 14978157, 15128471, 15554912, 11752352, 15947888, 15808807); Fluticasone propionate (PMID 12503693, 16507850); Fludrocortisone (PMID 12888122, 8157723, 8733007, 12198239, 17666187, 11752352); Eplerenone (PMID 14503934, 14607457, 15554912, 11752352); Felodipine (PMID 18250364); Drospirenone (PMID 11024226, 8922878, 7625729, 8732994, 11752352)

Pathways:
Amiloride Action Pathway (SMP00133); Bendroflumethiazide Action Pathway (SMP00090); Blue diaper syndrome (SMP00583); Bumetanide Action Pathway (SMP00088); Chlorothiazide Action Pathway (SMP00078); Chlorthalidone Action Pathway (SMP00122); Cyclothiazide Action Pathway (SMP00103); Cystinuria (SMP00723); Eplerenone Action Pathway (SMP00135); Ethacrynic Acid Action Pathway (SMP00097); Furosemide Action Pathway (SMP00115); Glucose Transporter Defect (SGLT2) (SMP00184); Hartnup Disorder (SMP00189); Hydrochlorothiazide Action Pathway (SMP00100); Hydroflumethiazide Action Pathway (SMP00108); Iminoglycinuria (SMP00193); Indapamide Action Pathway (SMP00110); Kidney Function (SMP00483); Lysinuric Protein Intolerance (SMP00197); Lysinuric protein intolerance (LPI) (SMP00585); Methyclothiazide Action Pathway (SMP00081); Metolazone Action Pathway (SMP00105); Polythiazide Action Pathway (SMP00080); Quinethazone Action Pathway (SMP00091); Spironolactone Action Pathway (SMP00134); Torsemide Action Pathway (SMP00118); Triamterene Action Pathway (SMP00132); Trichlormethiazide Action Pathway (SMP00121)

Gene Ontology:
Component: organelle; membrane-bounded organelle; intracellular membrane-bounded organelle; nucleus
Function: ion binding; cation binding; metal ion binding; binding; transition metal ion binding; zinc ion binding; molecular transducer activity; signal transducer activity; nucleic acid binding; dna binding; receptor activity; sequence-specific dna binding; ligand-dependent nuclear receptor activity; steroid hormone receptor activity; sequence-specific dna binding transcription factor activity
Process: biological regulation; regulation of biological process; regulation of metabolic process; regulation of macromolecule metabolic process; regulation of gene expression; regulation of transcription; regulation of transcription, dna-dependent

References:
PMID 15815621, PMID 16959974, PMID 10391210, PMID 10935545, PMID 11350956, PMID 3037703, PMID 11518808, PMID 9662404, PMID 1655735, PMID 7495694, PMID 9141514, PMID 9392437, PMID 9724527, PMID 10760050, PMID 15967794, PMID 16061183, PMID 15908963, PMID 11134129, PMID 10884226, PMID 12483305, PMID 12788847, PMID 16954160, PMID 16972228

Protein: Mineralocorticoid receptor (gene NR3C2, UniProt P08235, HMDBP02638, locus 4q31.1); also called MR, Nuclear receptor subfamily 3 group C member 2